NAGA (Homo sapiens): relations recorded in HumanCyc
The pairs below are inferred automatically from reactions and complexes. Any citations are for those, not for the pair itself.

NAGA catalyses a step that follows the step catalysed by ABO [PMID 2121736, 2174888].
NAGA catalyses a step that precedes the step catalysed by ABO [PMID 2121736, 2174888].
NAGA controls consumption of N-acetyl-alpha-D-galactosaminyl-(1->3)-[alpha-L-fucosyl-(1->2)]-beta-D-galactose derivative [PMID 2174888].
NAGA controls production of N-acetyl-alpha-D-galactosamine [PMID 2174888]; alpha-L-fucosyl-(1->2)-beta-D-galactosyl group [PMID 2174888].